ModelSEED model template for microbial. Each reaction is followed by the functional roles that bring it into a model.

H2O + Fosfonet <=> Phosphate + Acetate + H+ (rxn00228; conditional)
  requires: phosphonoacetate hydrolase (EC 3.11.1.2)
CTP + 2-Trimethylaminoethylphosphonate <=> PPi + CMP-2-trimethylaminoethylphosphonate (rxn01885; conditional)
CTP + Ciliatine <=> PPi + CMPciliatine (rxn02961; conditional)
H2O2 + Ciliatine <=> Phosphate + H+ + Aminoethanol (rxn02962; conditional)
Acetyl-CoA + Demethylphosphinothricin <=> CoA + H+ + N-Adpt (rxn14043; gapfilling)
H2O + 3 ATP + 2 L-Alanine + N-Adpt <=> 3 PPi + 3 AMP + 3 H+ + N-Acetyldemethylphosphinothricin tripeptide (rxn13979; gapfilling)
NADH + O2 + H+ + 2-Hydroxypropylphosphonate => 2 H2O + NAD + Fosfomycin (rxn15827; conditional)
Demethylphosphinothricin => 4-(Hydroxyphosphinyl)-2-oxobutyric acid (rxn15832; gapfilling)
4-(Hydroxyphosphinyl)-2-oxobutyric acid => 2-Phosphinomethylmalate (rxn15843; gapfilling)
FR 900098 => 2-Oxo-4-phosphonobutanoate (rxn15837; gapfilling)
3-Phosphonopyruvate <=> 2-Oxo-4-phosphonobutanoate (rxn15836; gapfilling)
Phosphoenolpyruvate + H+ <=> 3-Phosphonopyruvate (rxn00462; conditional)
Phosphonoacetaldehyde => Rhizocticin B (rxn15838; gapfilling)
H2O + Phosphonoacetaldehyde => Phosphate + H+ + Acetaldehyde (rxn00537; conditional)
  requires: Phosphonoacetaldehyde hydrolase (EC 3.11.1.1)
Phosphonoacetaldehyde => Rhizocticin A (rxn15839; gapfilling)
NADPH + H+ + Phosphonoacetaldehyde <=> NADP + 2-Hydroxyethylphosphonate (rxn15826; gapfilling)
2-Hydroxyethylphosphonate <=> Hydroxymethylphosphonate (rxn15828; conditional)
Hydroxymethylphosphonate => 3 H+ + Formylphosphonate (rxn15829; gapfilling)
Formylphosphonate => Foscarnet (rxn15830; gapfilling)
Phosphonoacetaldehyde => Rhizocticin C (rxn15840; gapfilling)
Pyruvate + Ciliatine <=> L-Alanine + Phosphonoacetaldehyde (rxn02900; conditional)
  requires: 2-aminoethylphosphonate:pyruvate aminotransferase (EC 2.6.1.37)
NAD + 2-Hydroxyethylphosphonate <=> NADH + H+ + Phosphonoacetaldehyde (rxn16322; conditional)
  requires: phosphonoacetaldehyde reductase (NADH) (EC 1.1.1.309)
Phosphonoacetaldehyde => Rhizocticin D (rxn15841; gapfilling)
3-Phosphoglycerate + Phosphonoformyl-CMP <=> Phosphate + CMP + H+ + Carboxyphosphonoenolpyruvate (rxn15842; gapfilling)
H2O + 5-phospho-alpha-D-ribosyl 1,2-cyclic phosphate => H+ + Ribose 1,5-bisphosphate (rxn26447; gapfilling)
ATP + MePn => Adenine + RPnTP (rxn26456; gapfilling)
H2O + RPnTP => PPi + H+ + PRPn (rxn26457; gapfilling)
L-Glutamate + 3-Phosphonopyruvate <=> 2-Oxoglutarate + Phosphonoalanine (rxn02844; conditional)
H+ + 3-Phosphonopyruvate <=> CO2 + Phosphonoacetaldehyde (rxn02845; conditional)
H2O + 3-Phosphonopyruvate <=> Phosphate + Pyruvate + H+ (rxn11734; conditional)
O2 + 2-Hydroxyethylphosphonate => Formate + H+ + Hydroxymethylphosphonate (rxn21140; gapfilling)

These steps belong to the pathway Phosphonate and phosphinate metabolism.